Gdpd4, glycerophosphodiester phosphodiesterase domain containing 4 (Mus musculus)

Lipid-related gene in the LIPID MAPS Proteome Database (LMP005075). Gene ID 233537. UniProt Q3TT99.

Synonyms: 4921513O04
Alternate names: glycerophosphodiester phosphodiesterase domain-containing protein 4; glycerophosphodiester phosphodiesterase 6
Map Location: 7 E2 7
EC Number: 3.1.-.-
Similarity: Belongs to the glycerophosphoryl diester phosphodiesterase family. {ECO:0000305}.
Similarity: Contains 1 GP-PDE domain. {ECO:0000305}.
Subcellular Location: Cytoplasm {ECO:0000269 PubMed:15276213}. Membrane {ECO:0000305}; Multi-pass membrane protein {ECO:0000305}.
Tissue Specificity: Detected in testis, in particular in spermatocytes. {ECO:0000269 PubMed:15276213}.
GO function: glycerophosphodiester phosphodiesterase activity (IEA); metal ion binding (IEA)
GO process: glycerol metabolic process (IEA); lipid metabolic process (IEA)
GO component: cytoplasm (IEA); integral component of membrane (IEA)
Domains: Glycerophosphoryl diester phosphodiesterase; PLC-like phosphodiesterase, TIM beta/alpha-barrel domain